Comparative functional genomics identifies an iron-limited bottleneck in a Saccharomyces cerevisiae strain with a cytosolic-localized isobutanol pathway
Comparative functional genomics identifies an iron-limited bottleneck in a Saccharomyces cerevisiae strain with a cytosolic-localized isobutanol pathway. Francesca V. Gambacorta, et al. Synth Syst Biotechnol. 2022 Jun;7(2):738-749. PMC8938195, F1

Native and engineered S. cerevisiae isobutanol pathways. a) Shows the endogenous isobutanol synthesis pathway from pyruvate. The first half of the pathway converts pyruvate to -ketoisovalerate (KIV) by the mitochondrial-localized valine biosynthesis enzymes Ilv2p, Ilv5p, and Ilv3p. The second part of the pathway, the Ehrlich pathway, converts KIV to isobutanol by promiscuous cytosolic-localized decarboxylase enzymes Pdc1/5/6p or Aro10p and Adh1-5p. b) Mitochondrial-localized isobutanol pathway (mIBA) consists of codon-optimized variants of S. cerevisiae Ilv2p, S. cerevisiae Ilv3p, mitochondrial targeted S. cerevisiae Aro10p, mitochondrial targeted L. lactis AdhA29C8p, and either S. cerevisiae Ilv5p or mitochondrial targeted E. coli IlvC6E6p for the redox cofactor imbalanced and balanced pathways respectively (red enzymes). c) Cytosolic-localized isobutanol pathway (cIBA) consists of codon-optimized variants of S. cerevisiae Ilv2Δ2-54p, S. cerevisiae Ilv3Δ2-19p, S. cerevisiae Aro10p, L. lactis AdhA29C8p, and either S. cerevisiae Ilv5Δ2-48p or E. coli IlvC6E6p for the redox cofactor imbalanced and balanced pathways respectively (red enzymes). For both the mIBA and cIBA pathways, the endogenous/native enzymes (Ilv2p, Ilv5p, Ilv3p, Aro10p, Pdc1/5/6p, Adh1-5p, and Bat1p) in black remain in each strain. (For interpretation of the references to colour in this figure legend, the reader is referred to the Web version of this article.)
